Examples of ciliary chemo-, photo-, and mechanotransduction
Neuronal ciliary signaling in homeostasis and disease. Jill A. Green, et al. Cell Mol Life Sci. ;67(19):3287-3297. PMC3349968, F2

Examples of ciliary chemo-, photo-, and mechanotransduction. a Schematic of a single olfactory sensory neuron. Boxed region of interest is magnified and illustrates the ciliary signaling pathway. Odorant activation of olfactory G protein-coupled receptors (GPCRs) results in an increase in cAMP levels, which is mediated by type 3 adenylyl cyclase (ACIII). This results in activation of cyclic nucleotide-gated (CNG) channels leading to an increase in Ca2+ levels, subsequent activation of chloride channels, and depolarization of the neuron. b Schematic of a photoreceptor, which is comprised of an inner and outer segment that are connected by a “9+0” connecting cilium. Proteins are synthesized in the inner segment and transported by IFT across the connecting cilium to the outer segment, which is a highly modified cilium, where they mediate phototransduction. c Schematic of a renal cilium demonstrating Ca2+signaling mediated by the ciliary proteins polycystin 1 (PC1) and polycystin 2 (PC2) in response to bending of the cilium by fluid flow. Renal cilia may also act as chemosensors by mediating vasopressin activation of the type 2 vasopressin receptor (V2R) on the ciliary membrane, which in turn modulates cAMP-signaling

Text mining of the figure suggests these Homo sapiens genes: ADCY1, AVPR2, ADCY4, ADCY8, ADCY3, NMUR1, ADCY10, ADCY5, ADCY2, PKD2, ADCY7, ADCY6, PCSK1, ADCY9
